MNXR187746: glutaminyl-tRNA synthase (glutamine-hydrolyzing)

Reaction: an L-glutaminyl-[tRNAGln] (MNXM10916) + ADP (MNXM40333) + L-glutamate (MNXM741173) + phosphate (MNXM9) = L-glutamine (MNXM37) + ATP (MNXM3) + L-glutamyl-tRNAGln (MNXM731041) + H2O (WATER)
Not balanced or not checked.
EC numbers: 6.3.5.7 (glutaminyl-tRNA synthase (glutamine-hydrolyzing))

The same reaction in each source database:
- ModelSEED rxn47982: H2O + ATP + L-Glutamine + L-glutamyl-tRNAGln = ADP + Phosphate + L-Glutamate + H+ + Charged-GLN-tRNAs
